Pathway figure: GPCR-mediated PLC/PKCB/PKD/SSH2 signaling pathway to regulate cofilin activity
Paper: GPCR-mediated PLCβγ/PKCβ/PKD signaling pathway regulates the cofilin phosphatase slingshot 2 in neutrophil chemotaxis. Xuehua Xu, et al. Mol Biol Cell. 2015 Mar 1;26(5):874-886. PMC4342024, F9
Candidate Homo sapiens genes, from OCR of the figure and alias matching: PLCB2, PLCB3, SSH2

Caption: GPCR-mediated PLC/PKCβ/PKD/SSH2 signaling pathway to regulate cofilin activity. The Gβ-dependent PLCβ2/3 and PI3K-dependent PLCγ2 activation of PLC family members upon chemokine stimulation functions as the upstream activator of the PKC/PKD signaling pathway to regulate SSH2/cofilin dynamics.
